Automatic matches of the figure's words to Homo sapiens gene names (unchecked): VIM, GAL, TRB

Caption: The venn diagram represents the distribution of enzymes common to all apicomplexans, shared between various clades, and unique to each clade. The distribution of conserved pathways and pathways with clade-specific enzymes (≥2 in a clade) is represented as a network. The network represents KEGG pathways (nodes) connected by number of shared metabolites, with pathways belonging to a superclass (same border colours) grouped together wherever possible. Each node is represented as a circos chart depicting the number of unique enzymes present in each major clade. Conserved pathways are indicated as empty circles. The core of the network, enclosed in a dashed circle, mainly encompasses pathways from amino acid, carbohydrate, energy, and nucleotide metabolism, with quite a few conserved pathways, as well as several clade-specific pathways, especially from coccidia. The abbreviated pathway names are expanded for those in the core, and the pathways with unique enzymes, in the periphery.
Paper: Genomics of Apicomplexan Parasites. Lakshmipuram S. Swapna, et al. Crit Rev Biochem Mol Biol. 2017 Jun;52(3):254-273. PMC6813780, Figure 2:
Pathway figure: Genomics of Apicomplexan Parasites
